Tacrine
Equus caballus, Comparative Toxicogenomics Database, MeSH D013619

Tacrine results in decreased activity of protein:
- BCHE (PMID 2606156)
